MNXR106549: 3-oxalomalate glyoxylate-lyase (oxaloacetate-forming)

Reaction: 3-oxalomalate (MNXM3850) = oxaloacetate (MNXM46) + glyoxylate (MNXM69)
Mass and charge balanced.
Compounds:
- 3-oxalomalate (MNXM3850; chebi:15593), C6H3O8, charge -3, SMILES O=C([O-])C(=O)C(C(=O)[O-])C(O)C(=O)[O-]
- oxaloacetate (MNXM46; chebi:16452), C4H2O5, charge -2, SMILES O=C([O-])CC(=O)C(=O)[O-]
- glyoxylate (MNXM69; chebi:36655), C2HO3, charge -1, SMILES O=CC(=O)[O-]
EC numbers: 4.1.3.13 (oxalomalate lyase)

The same reaction in each source database:
- KEGG R00477 (3-oxalomalate glyoxylate-lyase (oxaloacetate-forming)): 3-Oxalomalate <=> Oxaloacetate + Glyoxylate
- MetaCyc OXALOMALATE-LYASE-RXN: 3-oxalomalate => glyoxylate + oxaloacetate
- Rhea 22032: 3-oxalomalate = oxaloacetate + glyoxylate
- ModelSEED rxn00334 (3-oxalomalate glyoxylate-lyase (oxaloacetate-forming); 3-Oxalomalate glyoxylate-lyase; 3-oxalomalate glyoxylate-lyase; R00477; oxalomalate lyase): 3-Oxalomalate = Oxaloacetate + Glyoxalate
